MNXR160385: Transport of 1-Docosahexaenoylglycerophosphocholine

Reaction: H(+) [side 1] + ADP [side 1] + 1-Docosahexaenoylglycerophosphocholine [side 2] + phosphate [side 1] = ATP [side 1] + 1-Docosahexaenoylglycerophosphocholine [side 1] + H2O [side 1]
Mass and charge balanced. Transport between compartments.
Compounds:
- H(+) (MNXM1; mnx:PROTON), H, charge 1, SMILES [H+]
- ADP (MNXM40333; chebi:456216), C10H12N5O10P2, charge -3, SMILES NC1=NC=NC2=C1N=CN2[C@@H]1O[C@H](COP(=O)([O-])OP(=O)([O-])[O-])[C@@H](O)[C@H]1O
- 1-Docosahexaenoylglycerophosphocholine (MNXM744808; biggM:pcholdoc_hs), C34H59NO7P, charge 1, SMILES CCCCCC/C=C/C/C=C/C/C=C/C/C=C/C/C=C/C/C=C/CCC(=O)OCC(O)COP(=O)(O)OCC[N+](C)(C)C
- phosphate (MNXM9; chebi:43474), HO4P, charge -2, SMILES [H]OP(=O)([O-])[O-]
- ATP (MNXM3; chebi:30616), C10H12N5O13P3, charge -4, SMILES NC1=NC=NC2=C1N=CN2[C@@H]1O[C@H](COP(=O)([O-])OP(=O)([O-])OP(=O)([O-])[O-])[C@@H](O)[C@H]1O
- H2O (WATER; mnx:WATER), H2O, charge 0, SMILES [H]O[H]

The same reaction in each source database:
- BiGG PCHOLDOC_HSABCt (Transport of 1-Docosahexaenoylglycerophosphocholine): ADP C10H12N5O10P2 [cytosol] + H+ [cytosol] + Phosphate [cytosol] + 1-Docosahexaenoylglycerophosphocholine [extracellular] = ATP C10H12N5O13P3 [cytosol] + H2O H2O [cytosol] + 1-Docosahexaenoylglycerophosphocholine [cytosol]
